Ortholog: indolin-2-one monooxygenase
KEGG ortholog K13224
Symbol: BX3, CYP71C2, CYP71C7
EC: 1.14.14.157

[Reactions catalysed]
Indolin-2-one + [Reduced NADPH---hemoprotein reductase] + Oxygen <=> 3-Hydroxyindolin-2-one + [Oxidized NADPH---hemoprotein reductase] + H2O (R07421)

[Pathways]
Benzoxazinoid biosynthesis (map00402)
Biosynthesis of various plant secondary metabolites (map00999)
Metabolic pathways (map01100)
Biosynthesis of secondary metabolites (map01110)

[Modules]
Benzoxazinoid biosynthesis, indoleglycerol phosphate => DIMBOA-glucoside (M00952)

[Functional classification]
KEGG Orthology (KO) > Brite Hierarchies > Protein families: metabolism > Cytochrome P450
Enzymes > 1. Oxidoreductases > 1.14  Acting on paired donors, with incorporation or reduction of molecular oxygen > 1.14.14  With reduced flavin or flavoprotein as one donor, and incorporation of one atom of oxygen into the other donor > 1.14.14.157  indolin-2-one monooxygenase
Cytochrome P450 > Cytochrome P450, plant type > CYP71 family

[Cross-references]
GO: 0036191

[References]
Frey M et al. Analysis of a chemical plant defense mechanism in grasses. Science 277:696-9 (1997) PMID:9235894 [CYP71C2]
Frey M et al. Expression of a cytochrome P450 gene family in maize. Mol Gen Genet 246:100-9 (1995) PMID:7823905
Nomura T et al. Three genomes differentially contribute to the biosynthesis of benzoxazinones in hexaploid wheat. Proc Natl Acad Sci U S A 102:16490-5 (2005) doi:10.1073/pnas.0505156102
Nomura T et al. Molecular characterization and chromosomal localization of cytochrome P450 genes involved in the biosynthesis of cyclic hydroxamic acids in hexaploid wheat. Mol Genet Genomics 267:210-7 (2002) PMID:11976964 [CYP71C7]
